Candidate Homo sapiens genes, from OCR of the figure and alias matching: IRF6, IL6, TNF, IL18, GLS, GLS2, FUT1, COL6A1, COL6A2, COL6A3, COL6A5, COL6A6, COL7A1, COL8A1, COL8A2, COL9A1, COL9A2, COL9A3, COL10A1, COL11A1, COL11A2, COL12A1, COL13A1, COL14A1, COL15A1, COL16A1, COL17A1, COL18A1, COL19A1, COL20A1, COL21A1, COL22A1, COL23A1, COL24A1, COL25A1, COL26A1, COL27A1, COL28A1, COL1A1, COL1A2, COL4A1, COL4A2, COL4A3, COL4A4, COL4A5, COL4A6, COL5A1, COL5A2, COL5A3, ITK, SLC22A3, TLR4

Caption: Mechanism diagram of LPS-regulating GLS expression through the TLR4/NF-κB signaling axis to promote HCC progression. This figure illustrates that LPS activates the NF-κB signaling pathway through TLR4, thereby upregulating the expression of hepatic GLS. GLS promotes glutamine metabolism to generate glutamate and α-KG; the latter enters the TCA cycle to provide energy and biosynthetic precursors, supporting the proliferation and migration of HCC cells. In addition, enhanced GLS activity also promotes tumor invasion through EMT. The figure also indicates that the GLS inhibitor BPTES can effectively inhibit the growth and migration of HCC cells. α-KG, α-ketoglutarate; EMT, epithelial-mesenchymal transition; GLS, glutaminase; HCC, hepatocellular carcinoma; LPS, lipopolysaccharide; NF-κB, nuclear factor κB; TCA, tricarboxylic acid; TLR4, toll-like receptor 4
Paper: Regulatory Role and Biomarker Potential of Gut Microbiota Metabolites in the Progression of Metabolic Dysfunction-Associated Steatotic Liver Disease to Hepatocellular Carcinoma. Zongyuan Che, et al. Clin Transl Gastroenterol. 2025 Dec;16(12). PMC12727350, F2
Pathway figure: Mechanism diagram of LPS-regulating GLS expression through the TLR4/NFKB signaling axis to promote HCC progression
